Organism: Mus musculus
Source: miRTarBase
Content: experimentally tested microRNA to target interactions; genes are those of the organism named

Repressed targets with strong evidence (1):
- Nrip1 (nuclear receptor interacting protein 1): Immunoblot, LacZ reporter assay, Quantitative proteomic approach (site AGAGGCTCAGG-------CTGAGGCAGACG); PMID 19780716

Weak evidence from HITS-CLIP, PMID 19536157 (1):
Hrk

Weak evidence from HITS-CLIP, PMID 21258322 (7):
Elf1 Milr1 N4bp2l2 Polr3b Rsad1 Usp45 Zfp689

Weak evidence from HITS-CLIP, PMID 23142080 (1):
Crebzf

Weak evidence from HITS-CLIP, PMID 23597149 (2):
- Smarca2 (SWI/SNF related BAF chromatin remodeling complex subunit ATPase 2)
- Peli2 (pellino 2)

Weak evidence from HITS-CLIP, PMID 25083871 (4):
- Ubn2 (ubinuclein 2)
- Uvrag (UV radiation resistance associated gene)
- Desi2 (desumoylating isopeptidase 2)
- Adcy1 (adenylate cyclase 1)

microRNA: mmu-miR-346-5p
